Ortholog: coiled-coil domain-containing protein 63/114
KEGG ortholog K23732
Symbol: CCDC63_114

Diseases
  Primary ciliary dyskinesia (H00564)

Functional classification
  KEGG Orthology (KO) > Brite Hierarchies > Protein families: signaling and cellular processes > Cilium and associated proteins
  Cilium and associated proteins > Motile cilia and associated proteins > ODA docking complex

Genes in model organisms
  Homo sapiens (human): CCDC63, ODAD1
  Mus musculus (house mouse): Odad1, Ccdc63
  Drosophila melanogaster (fruit fly): Ccdc114, wam
  Rattus norvegicus (rat): Ccdc63, Odad1
  Danio rerio (zebrafish): odad1

References
  Knowles MR et al. Exome sequencing identifies mutations in CCDC114 as a cause of primary ciliary dyskinesia. Am J Hum Genet 92:99-106 (2013) doi:10.1016/j.ajhg.2012.11.003
  Young SA et al. CRISPR/Cas9-Mediated Rapid Generation of Multiple Mouse Lines Identified Ccdc63 as Essential for Spermiogenesis. Int J Mol Sci 16:24732-50 (2015) doi:10.3390/ijms161024732
